RPL35A (ribosomal protein L35a)
Signalling relations curated in SPIKE. Organism: Homo sapiens.

Member of: Ribosomal proteins (family); 60S ribosomal complex (complex)
Interacts with: SH3GL3 (IP) [PMID 16169070, 16713569]; CNBP (Y2H) [PMID 17145710, 17353931]; PSTPIP1 (Y2H) [PMID 17145710, 17353931]; MAP3K1 (Y2H) [PMID 14743216, 17145710]; MPG (Y2H) [PMID 17145710]; TRAF6 (Y2H) [PMID 17145710]; RTCA (Y2H) [PMID 17145710]; PRKAB1 (Y2H) [PMID 17145710]; GRB2 (Y2H) [PMID 17145710]; NFKBIB (Y2H) [PMID 17145710]